CHS7 (SGD:S000001184)
GO-CAM causal activity model. Organism: Saccharomyces cerevisiae S288C.

Annotated activities:
- CHS7 acts in endoplasmic reticulum to Golgi vesicle-mediated transport [PMID 10366589]
- CHS7 acts in protein folding [PMID 15623581]
- CHS7 acts in chitin biosynthetic process [PMID 10366589]
- CHS7 has protein folding chaperone; primary input CHS3 [PMID 29405545]
Other statements:
- CHS7 (located in cellular bud neck) [PMID 22842922]
- CHS7 (located in cellular bud neck) [PMID 29405545]
- CHS7 (located in cellular bud tip) [PMID 22842922]
- CHS7 (located in endoplasmic reticulum membrane) [PMID 10366589]
- CHS7 (located in endoplasmic reticulum) [PMID 22842922]
- CHS7 (located in endoplasmic reticulum) [PMID 26928762]
- CHS7 (located in prospore membrane) [PMID 24390141]